Organism: Salmonella paratyphi A (strain ATCC 9150 / SARB42)

Sub-pathway: 7,8-dihydroneopterin triphosphate from GTP
Step 1 of 1: GTP cyclohydrolase 1, gene folE (SPA0658), UniProt Q5PE52, EC 3.5.4.16
  GTP + H2O = 7,8-dihydroneopterin 3'-triphosphate + formate + H(+) [RHEA:17473]
  Evidence for the pathway: by sequence model

Pathway: 7,8-dihydroneopterin triphosphate biosynthesis (cofactor biosynthesis) in Salmonella paratyphi A (strain ATCC 9150 / SARB42).
